Functional expansion of Nrf2 in proliferating cells
The Keap1–Nrf2 system in cancers: stress response and anabolic metabolism. Yoichiro Mitsuishi, et al. Front Oncol. 2012;2:200. PMC3530133, F9

Functional expansion of Nrf2 in proliferating cells. In quiescent cells, Nrf2 is activated in response to oxidative stress and induces the expression of cytoprotective genes encoding antioxidant proteins and detoxification enzymes, which maintains the cellular redox homeostasis. In proliferating cells, Nrf2 activity is augmented especially under the sustained activation of PI3K–Akt pathway. Nrf2 activates metabolic genes in addition to cytoprotective genes, resulting in the redirection of glucose and glutamine into anabolic pathway, which is advantageous for cell proliferation.
